Pathway figure: De novo purine synthesis (DNPS) pathway
Paper: Transcriptome and metabolome analysis of crGART, a novel cell model of de novo purine synthesis deficiency: Alterations in CD36 expression and activity. Randall C. Mazzarino, et al. PLoS One. 2021;16(7):e0247227. PMC8291708, F1
Automatic matches of the figure's words to Homo sapiens gene names (unchecked): GART, AIR, PAICS, ADSL, APRT, GMPS

Caption: DNPS mediates the conversion of PRPP to IMP. IMP is subsequently converted to AMP or GMP. The HeLa GART KO, crGART, is indicated.
